Plasma LOX-Products and Monocyte Signaling Is Reduced by Adjunctive Cyclooxygenase-2 Inhibitor in a Phase I Clinical Trial of Tuberculosis Patients
Plasma LOX-Products and Monocyte Signaling Is Reduced by Adjunctive Cyclooxygenase-2 Inhibitor in a Phase I Clinical Trial of Tuberculosis Patients. Marthe Jøntvedt Jørgensen, et al. Front Cell Infect Microbiol. 2021;11:669623. PMC8299478, F1

Overview of eicosanoid pathway and its metabolites. Phospholipids in the plasma membrane is converted to several specific fatty acids. Among them, arachidonic acid is a common substrate for both COX and LOX enzymes generating immune modulatory prostaglandins, lipoxins and leukotrienes.

Automatic matches of the figure's words to Homo sapiens gene names (unchecked): TBXAS1, MT-CO1, LTA4H, LOX
Automatic matches of the figure's words to Mus musculus gene names (unchecked): Tbxas1, Lta4h, Lox
